acetyl-CoA:gentamicin-C N3-acetyltransferase
KEGG reaction R03767

[Equation]
Acetyl-CoA + Gentamicin C <=> CoA + N3-Acetylgentamicin C

[Compounds]
- CoA (C00010, C21H36N7O16P3S)
- Acetyl-CoA (C00024, C23H38N7O17P3S)
- Gentamicin C (C01918, C19H37N5O7(R1)(R2))
- N3-Acetylgentamicin C (C03297, C21H39N5O8(R1)(R2))

[Substrate-product pairs]
- CoA / Acetyl-CoA (RC00004)
- Gentamicin C / N3-Acetylgentamicin C (RC00166)

[Enzymes]
- gentamicin 3-N-acetyltransferase (EC 2.3.1.60)
- aminoglycoside 3-N-acetyltransferase (EC 2.3.1.81)

[Cross-references]
- RHEA: 14444
